Organism: Tabernanthe iboga (Iboga)

Member: Coronaridine synthase, gene CorS, UniProt A0A5B8X6B5, EC 5.5.1.-
  dehydrosecodine => (-)-16-carbomethoxycleaviminium [RHEA:81315] PMID:31364847
  Location: Cytoplasm, cytosol. Nucleus
  Function: Component of iboga and aspidosperma monoterpenoid indole alkaloids (MIAs, e.g. ibogaine, coronaridine and voacangine) biosynthesis pathway from 19E-geissoschizine, psychoactive compounds likely to be used in the treatment of opioid dependence as anti-addiction agents (PubMed:31364847, PubMed:32066966). Catalyzes a step in the conversion of precondylocarpine acetate to (-)-coronaridine, probably using dehydrosecodine as substrate to produce the (-)-16-carbomethoxycleaviminium intermediate (PubMed:31364847, PubMed:32066966).
  Evidence for the pathway: experimental (PMID:31364847, PMID:32066966)
Member: Dihydroprecondylocarpine acetate synthase 1, gene DPAS1, UniProt A0A5B8XAH0, EC 1.3.1.128
  precondylocarpine acetate + NADPH + H(+) => dihydroprecondylocarpine acetate + NADP(+) [RHEA:58576] PMID:31364847, PMID:36198083
  (-)-16-carbomethoxycleaviminium + NADPH + H(+) => (-)-coronaridine + NADP(+) [RHEA:81327] PMID:31364847
  dehydrosecodine + NADPH + H(+) => (-)-vincadifformine + NADP(+) [RHEA:85875] PMID:31364847
  Cofactors: Zn(2+)
  Location: Cytoplasm, cytosol
  Evidence for the pathway: experimental (PMID:31364847)
Member: Dihydroprecondylocarpine acetate synthase 2, gene DPAS2, UniProt A0A5B8X8Z0, EC 1.3.1.128
  precondylocarpine acetate + NADPH + H(+) => dihydroprecondylocarpine acetate + NADP(+) [RHEA:58576] PMID:31364847
  (-)-16-carbomethoxycleaviminium + NADPH + H(+) => (-)-coronaridine + NADP(+) [RHEA:81327] PMID:31364847
  dehydrosecodine + NADPH + H(+) => (-)-vincadifformine + NADP(+) [RHEA:85875] PMID:31364847
  Cofactors: Zn(2+)
  Location: Cytoplasm, cytosol
  Evidence for the pathway: experimental (PMID:31364847, PMID:36198083)
Member: Ibogamine 10-hydroxylase, gene I10H, UniProt A0A2Z5P2H9, EC 5.2.1.-
  (-)-coronaridine + reduced [NADPH--hemoprotein reductase] + O2 => (-)-10-hydroxycoronaridine + oxidized [NADPH--hemoprotein reductase] + H2O + H(+) [RHEA:63240] PMID:30030374, PMID:31364847
  (-)-ibogamine + reduced [NADPH--hemoprotein reductase] + O2 => noribogaine + oxidized [NADPH--hemoprotein reductase] + H2O + H(+) [RHEA:63244] PMID:30030374, PMID:31364847
  Cofactors: heme
  Location: Endoplasmic reticulum membrane; Single-pass membrane protein
  Function: Hydroxylase involved in iboga and aspidosperma monoterpenoid indole alkaloids (MIAs, e.g. ibogaine, coronaridine and voacangine) biosynthesis pathway from 19E-geissoschizine, psychoactive compounds likely to be used in the treatment of opioid dependence as anti-addiction agents (PubMed:30030374, PubMed:31364847). Catalyzes the 10-hydroxylation of (-)-coronaridine to produce (-)-10-hydroxycoronaridine, and of ibogamine to produce noribogaine (PubMed:30030374, PubMed:31364847).
  Evidence for the pathway: experimental (PMID:30030374, PMID:31364847)
Member: Noribogaine 10-O-methyltransferase, gene N10OMT, UniProt A0A2Z5P0W7, EC 2.1.1.-
  (-)-10-hydroxycoronaridine + S-adenosyl-L-methionine => (-)-voacangine + S-adenosyl-L-homocysteine + H(+) [RHEA:63248] PMID:30030374, PMID:31364847
  noribogaine + S-adenosyl-L-methionine => (-)-ibogaine + S-adenosyl-L-homocysteine + H(+) [RHEA:63252] PMID:30030374, PMID:31364847
  Evidence for the pathway: experimental (PMID:30030374, PMID:31364847)
Member: Precondylocarpine acetate synthase 1, gene PAS1, UniProt A0A5B8X6A1, EC 1.21.3.11
  O-acetyl-15alpha-stemmadenine + O2 => precondylocarpine acetate + H2O2 [RHEA:58572] PMID:31364847
  Cofactors: FAD
  Location: Endoplasmic reticulum. Vacuole. Vesicle
  Function: Oxidoreductase involved in iboga and aspidosperma monoterpenoid indole alkaloids (MIAs, e.g. ibogaine, coronaridine and voacangine) biosynthesis pathway from 19E-geissoschizine, psychoactive compounds likely to be used in the treatment of opioid dependence as anti-addiction agents (PubMed:31364847). Catalyzes the conversion of stemmadenine acetate to precondylocarpine acetate (PubMed:31364847).
  Evidence for the pathway: experimental (PMID:31364847)
Member: Precondylocarpine acetate synthase 2, gene PAS2, UniProt A0A5B8X7E6, EC 1.21.3.11
  O-acetyl-15alpha-stemmadenine + O2 => precondylocarpine acetate + H2O2 [RHEA:58572] PMID:31364847
  Cofactors: FAD
  Location: Endoplasmic reticulum. Vacuole. Vesicle
  Evidence for the pathway: experimental (PMID:31364847)
Member: Precondylocarpine acetate synthase 3, gene PAS3, UniProt A0A5B8XB28, EC 1.21.3.11
  O-acetyl-15alpha-stemmadenine + O2 => precondylocarpine acetate + H2O2 [RHEA:58572] PMID:31364847
  Cofactors: FAD
  Location: Endoplasmic reticulum. Vacuole. Vesicle
  Evidence for the pathway: experimental (PMID:31364847)
Member: Polyneudridine aldehyde esterase-like 1, gene PNAE1, UniProt A0A5B8X840, EC 3.1.1.-
  (-)-voacangine + H2O => de-ester-(-)-voacangine + methanol + H(+) [RHEA:85879] PMID:31364847
  (-)-coronaridine + H2O => de-ester-(-)-coronaridene + methanol + H(+) [RHEA:85883] PMID:31364847
  Evidence for the pathway: experimental (PMID:31364847)
Member: Polyneudridine aldehyde esterase-like 2, gene PNAE2, UniProt A0A5B8XC60, EC 3.1.1.-
  (-)-voacangine + H2O => de-ester-(-)-voacangine + methanol + H(+) [RHEA:85879] PMID:31364847
  (-)-coronaridine + H2O => de-ester-(-)-coronaridene + methanol + H(+) [RHEA:85883] PMID:31364847
  Function: Hydrolase involved in iboga and aspidosperma monoterpenoid indole alkaloids (MIAs, e.g. ibogaine, coronaridine and voacangine) biosynthesis pathway from 19E-geissoschizine, psychoactive compounds likely to be used in the treatment of opioid dependence as anti-addiction agents (PubMed:31364847). Catalyzes the conversion of (-)-voacangine to de-ester-(-)-voacangine which spontaneously converts to (-)-ibogaine on heating (PubMed:31364847). May also convert (-)-coronaridine to de-ester-(-)-coronaridine, but spontaneous conversion to (-)-ibogamine is not observed (PubMed:31364847).
  Evidence for the pathway: experimental (PMID:31364847)
Member: Polyneudridine aldehyde esterase-like 3, gene PNAE3, UniProt A0A5B8X7H4, EC 3.1.1.-
  (-)-voacangine + H2O => de-ester-(-)-voacangine + methanol + H(+) [RHEA:85879] PMID:31364847
  (-)-coronaridine + H2O => de-ester-(-)-coronaridene + methanol + H(+) [RHEA:85883] PMID:31364847
  Function: Hydrolase involved in iboga and aspidosperma monoterpenoid indole alkaloids (MIAs, e.g. ibogaine, coronaridine and voacangine) biosynthesis pathway from 19E-geissoschizine, psychoactive compounds likely to be used in the treatment of opioid dependence as anti-addiction agents (PubMed:31364847). Catalyzes the conversion of (-)-voacangine to de-ester-(-)-voacangine which spontaneously converts to (-)-ibogaine on heating (PubMed:31364847). May also convert (-)-coronaridine to de-ester-(-)-coronaridine, but spontaneous conversion to (-)-ibogamine is not observed (PubMed:31364847).
  Evidence for the pathway: experimental (PMID:31364847)
Member: Tabersonine synthase, gene TabS, UniProt A0A5B8X6S2, EC 5.5.1.38
  dehydrosecodine => (-)-tabersonine [RHEA:81307] PMID:31364847
  Location: Cytoplasm, cytosol. Nucleus
  Function: Component of iboga and aspidosperma monoterpenoid indole alkaloids (MIAs, e.g. ibogaine, coronaridine and voacangine) biosynthesis pathway from 19E-geissoschizine, psychoactive compounds likely to be used in the treatment of opioid dependence as anti-addiction agents (PubMed:31364847). Catalyzes the conversion of dehydrosecodine to tabersonine, a precursor of vindoline; this process starts with the spontaneously conversion of dihydroprecondylocarpine acetate to dehydrosecodine (enamine form) (PubMed:31364847).
  Evidence for the pathway: experimental (PMID:31364847)

Pathway: Alkaloid biosynthesis in Tabernanthe iboga (Iboga).
